Pathway figure: What signals the glyoxalase pathway in plants?
Paper: What signals the glyoxalase pathway in plants?. Sampurna Garai, et al. Physiol Mol Biol Plants. 2021 Oct;27(10):2407-2420. PMC8526643, F1

Caption: Schematic representation of the glyoxalase pathway involved in MG detoxification and the effect of various reaction substrates on the regulation of the pathway. ↑ indicates positive signalling while ↓ indicates negative signalling of the GLYI and GLYII proteins. Different colours of arrows represents regulation by respective metabolites. The table on the right summarizes these regulations by respective substrates. ‘?’ represents data not known
